Map: Microtubule-based transport
KEGG network variation map nt06419, Homo sapiens
Category: 

Members
Retrograde axonal transport (N00976): (DCTN+DNAH+DNAI+DNALI1+DNAL) == (TUBA+TUBB)
Mutation-caused aberrant Htt to retrograde axonal transport (N00977): (HTT*+HAP1) -| (DCTN+DNAH+DNAI+DNALI1+DNAL) == (TUBA+TUBB)
Mutation-caused aberrant SOD1 to retrograde axonal transport (N01160): SOD1* -| (DCTN+DNAH+DNAI+DNALI1+DNAL)
Mutation-caused aberrant DCTN1 to retrograde axonal transport (N01158): DCTN1* // (TUBA+TUBB)
Mutation-caused aberrant TUBA4A to retrograde axonal transport (N01159): (DCTN+DNAH+DNAI+DNALI1+DNAL) // TUBA4A*
Anterograde axonal transport (N00978): (KIF5+KLC) == (TUBA+TUBB)
Mutation-caused aberrant SNCA to anterograde axonal transport (N01055): SNCA* -| (KIF5+KLC) // (TUBA+TUBB)
Mutation-caused aberrant Htt to anterograde axonal transport (N00979): HTT* -> JNK3 -| (KIF5+KLC) == (TUBA+TUBB)
Mutation-caused aberrant PSEN1 to anterograde axonal transport (N01017): PSEN1* -> GSK3B -| (KIF5+KLC)
Oligomeric conformation PrPc to anterograde axonal transport (N01202): PRNP* -> (GSK3B,CK2) -| (KIF5+KLC)
Mutation-caused aberrant Abeta to anterograde axonal transport (N01018): APP* -> Abeta -> CHRNA7 -> Ca2+ -> CAPN -> CDK5R1 == CDK5 -> MAPT -| (TUBA+TUBB)

Diseases
Alzheimer disease (AD) (H00056)
Parkinson disease (PD) (H00057)
Amyotrophic lateral sclerosis (ALS) (H00058)
Huntington disease (HD) (H00059)
Prion disease (PrD) (H00061)
